Organism: Homo sapiens

Regulation collected from pathway and interaction resources:
- Signalling regulators without a cited paper, each activates [this gene product]: CLK1 [Wang]
- Binding partners, no direction known: EPM2AIP1 [HINT, HuRI, IntAct; PMID 33961781, 32296183]; PGBD1 [HINT, HuRI, IntAct; PMID 33961781, 32296183]; SCAND1 [HINT, HuRI, IntAct; PMID 33961781, 32296183]; SUFU [HINT, HuRI, IntAct; PMID 33961781, 32296183]; ZNF174 [HINT, HuRI; PMID 33961781]

Intercellular roles and location: intracellular

Target: ZSCAN18
Identifier: Q8TBC5
Protein name: Zinc finger and SCAN domain-containing protein 18